Drug: Orgotein (USAN/INN)
KEGG drug D05270
Also called: Palosein (TN)

Efficacy:
  Anti-inflammatory, Antirheumatic

Classification:
  Anatomical Therapeutic Chemical (ATC) classification > M MUSCULO-SKELETAL SYSTEM > M01 ANTIINFLAMMATORY AND ANTIRHEUMATIC PRODUCTS > M01A ANTIINFLAMMATORY AND ANTIRHEUMATIC PRODUCTS, NON-STEROIDS > M01AX Other antiinflammatory and antirheumatic agents, non-steroids > M01AX14 Orgotein

Comment:
  superoxide dismutase [EC:1.15.1.1]
  ATC code: M01AX14

Cross-references:
  CAS: 9016-01-7
  PubChem: 47206979
